demethyllactenocin mycarosyltransferase
EC 2.4.1.318
Class: Transferases > Glycosyltransferases > Hexosyltransferases
Systematic name: dTDP-beta-L-mycarose:demethyllactenocin 4'-O-alpha-L-mycarosyltransferase
Also called: tylCV (gene name); tylC5 (gene name)

## Reaction
- dTDP-beta-L-mycarose + demethyllactenocin = dTDP + demethylmacrocin

## Reactions in KEGG
- Demethyllactenocin + dTDP-L-mycarose <=> Demethylmacrocin + dTDP (R06452)

## Substrates
- dTDP-beta-L-mycarose; demethyllactenocin

## Products
- dTDP; demethylmacrocin

## Pathways
- Biosynthesis of 12-, 14- and 16-membered macrolides (map00522)
- Metabolic pathways (map01100)
- Biosynthesis of secondary metabolites (map01110)

## Comment
- The enzyme participates in the biosynthetic pathway of the macrolide antibiotic tylosin, which is produced by several species of Streptomyces bacteria.

## Orthologs
- demethyllactenocin mycarosyltransferase (tylCV, K15994)

## History
- EC 2.4.1.318 created 2014

## References
- Bate N et al. The mycarose-biosynthetic genes of Streptomyces fradiae, producer of tylosin. Microbiology 146 ( Pt 1):139-46 (2000) PMID:10658660
